# N1a-N1y:*+*-C1y+C2y:C1c-C1y; O6a-O7x:*-C1y:C6a-C7x
KEGG reaction class RC02516 (atom-type changes at the reaction centre, the different atoms and the matched atoms)

[Substrate-product pairs]
* L-Isoleucine / Jadomycin A

[Reactions]
* 2,3-Dehydro-UWM6 + L-Isoleucine <=> Jadomycin A + CO2 + H2O (R09344)
